# Heg1-Krit1-Ccm2 complex
Organism: Mus musculus
Source: CORUM 5.0

Subunits:
1. Ccm2
2. Heg1
3. Krit1